An enzyme

[Reaction]
S-adenosyl-L-methionine + 3'-demethylstaurosporine = S-adenosyl-L-homocysteine + staurosporine

[Reactions in KEGG]
S-Adenosyl-L-methionine + 3'-Demethylstaurosporine <=> S-Adenosyl-L-homocysteine + Staurosporine (R05757)

[Substrates]
S-adenosyl-L-methionine; 3'-demethylstaurosporine

[Products]
S-adenosyl-L-homocysteine; staurosporine

[Pathways]
Staurosporine biosynthesis (map00404)
Metabolic pathways (map01100)
Biosynthesis of secondary metabolites (map01110)

The enzyme described above: 3'-demethylstaurosporine O-methyltransferase
EC 2.1.1.139
Class: Transferases > Transferring one-carbon groups > Methyltransferases
Systematic name: S-adenosyl-L-methionine:3'-demethylstaurosporine O-methyltransferase
Also called: 3'-demethoxy-3'-hydroxystaurosporine O-methyltransferase; staurosporine synthase

[Comment]
Catalyses the final step in the biosynthesis of staurosporine, an alkaloidal antibiotic that is a potent inhibitor of protein kinases, especially protein kinase C.

[Orthologs]
O-methyltransferase StaMB (staMB, K20082)

[History]
EC 2.1.1.139 created 2000

[References]
Weidner S et al. 3'-Demethoxy-3'-hydroxystaurosporine-O-methyltransferase from Streptomyces longisporoflavus catalyzing the last step in the biosynthesis of staurosporine. J Antibiot (Tokyo) 51:679-82 (1998) PMID:9727395
